# SPAST (spastin)

Organism: Homo sapiens
Source: PhosphoSitePlus regulatory sites

Modified sites with a known effect (3):
- S268 phosphorylation: SGHHRAPsYSGLSMV | function: protein stabilization; molecular association, regulation; ubiquitination; intracellular localization | process: cell cycle regulation | protein binding: CAND1 (induced) | note: inhibits ubiquitination of spastin at K554;  regulates Abscission; midbody localization during cytokinesis | PMID 31284535; 33106322
- T306 phosphorylation: NKPSTPTtATRKKKD | function: intracellular localization | process: cytoskeletal reorganization | note: involved in microtubule severing | PMID 32979422
- K554 ubiquitylation: SDLTALAkDAALGPI | domain AAA_lid_3 | function: protein degradation | PMID 33106322

Protein type: Cytoskeletal; EC 3.6.4.3; Membrane protein, integral
UniProt: Q9UBP0
